Pathway figure: Metabolic regulation of the immune humoral response
Paper: Metabolic regulation of the immune humoral response. Mark Boothby, et al. Immunity. ;46(5):743-755. PMC5640164, F2
Automatic matches of the figure's words to Homo sapiens gene names (unchecked): GC, BCR, CD4, CD28, CD19, IL4R, IL21R, CD40, ICOS, CD86, CD80, PTEN, PDK1, RHEB, BAD, MDM2

Caption: For convenience, the PI 3-kinase activation is highlighted, as naïve & activated B cells are combined, along with helper T cells. Collaboration of BAFF-R, BCR and CD19, as noted in the text, are schematized. (B) A simplified diagram of signaling pathways linking surface receptors and metabolism in B cells. At the top level, multiple inputs into the phosphoinositide 3-kinase (PI3K) pathway from antigen (Ag) receptor, costimulators, and cytokine receptors are shown, along with PTEN conversion of phosphatidylinositol 4, 5-biphosphate (PIP2) to phosphatidylinositol 3, 4, 5-triphosphate (PIP3). The dual lipid-protein phosphatase PTEN (Phosphatase and tensin homolog) restrains the pathway. Antigen receptor signaling also includes activation of protein kinases C (PKC). PDK1, phospho-inositide-dependent kinase 1; TSC, tuberous sclerosis complex; GSK, glycogen synthase kinase; WNT, Wingless-related integration site; AMPK, AMP-activated kinase.
